MNXR147815: dTDP-4-amino-4,6-dideoxy-D-glucose:2-oxoglutarate aminotransferase

Reaction: dTDP-4-amino-4,6-dideoxy-alpha-D-glucose (MNXM114266) + 2-oxoglutarate (MNXM1368744) = dTDP-4-dehydro-6-deoxy-alpha-D-glucose (MNXM1363974) + L-glutamate (MNXM741173)
Mass and charge balanced.
EC numbers: 2.6.1.33 (dTDP-4-amino-4,6-dideoxy-D-glucose transaminase)

The same reaction in each source database:
- KEGG R02773 (dTDP-4-amino-4,6-dideoxy-D-glucose:2-oxoglutarate aminotransferase): dTDP-4-amino-4,6-dideoxy-D-glucose + 2-Oxoglutarate <=> dTDP-4-oxo-6-deoxy-D-glucose + L-Glutamate
- MetaCyc 2.6.1.33-RXN: dTDP-viosamine + 2-oxoglutarate <=> dTDP-4-dehydro-6-deoxy-alpha-D-glucopyranose + L-glutamate
- Rhea 19085: dTDP-4-amino-4,6-dideoxy-D-glucose + 2-oxoglutarate = dTDP-4-dehydro-6-deoxy-alpha-D-glucose + L-glutamate
- SABIO-RK 2650: dTDP-4-amino-4,6-dideoxy-D-glucose + 2-Oxoglutarate = L-Glutamate + dTDP-4-dehydro-6-deoxy-D-glucose
- ModelSEED rxn01999 (dTDP-4-amino-4,6-dideoxy-D-glucose:2-oxoglutarate aminotransferase; R02773; TDP-4-keto-6-deoxy-D-glucose transaminase; dTDP-4-amino-4,6-dideoxy-D-glucose transaminase; thymidine diphospho-4-amino-4,6-dideoxyglucose aminotransferase; thymidine diphospho-4-amino-6-deoxyglucose aminotransferase; thymidine diphospho-4-keto-6-deoxy-D-glucose transaminase; thymidine diphospho-4-keto-6-deoxy-D-glucose-glutamic transaminase): 2-Oxoglutarate + dTDP-4-amino-4,6-dideoxy-D-glucose = L-Glutamate + dTDP-4-oxo-6-deoxy-D-glucose
